Regulon: PCL1 regulon
Species: Arabidopsis thaliana
Database: AGRIS AtRegNet
Regulator gene: AT3G46640, Homeodomain-like superfamily protein

Activated targets (1):
- ELF3 (AT2G25930), hydroxyproline-rich glycoprotein family protein: direct, PMID 21753751
